Organism: Arabidopsis thaliana
Source: PlantGSEA

Genes (73):
- ABCG13 (ABC-2 type transporter family protein)
- AFP3 (ABI five binding protein 3)
- AGF2 (AT-hook protein of GA feedback 2)
- AGL15 (AGAMOUS-like 15)
- AP2 (Integrase-type DNA-binding superfamily protein)
- AT1G02190 (Fatty acid hydroxylase superfamily)
- AT1G12080 (Vacuolar calcium-binding protein-like protein)
- AT1G19650 (Sec14p-like phosphatidylinositol transfer family protein)
- AT1G23390 (Kelch repeat-containing F-box family protein)
- AT1G64380 (Integrase-type DNA-binding superfamily protein)
- AT1G68710 (ATPase E1-E2 type family protein / haloacid dehalogenase-like hydrolase family protein)
- AT1G75580 (SAUR-like auxin-responsive protein family)
- AT1G75880 (SGNH hydrolase-type esterase superfamily protein)
- AT2G16760 (Calcium-dependent phosphotriesterase superfamily protein)
- AT2G25150 (HXXXD-type acyl-transferase family protein)
- AT2G26520 (uncharacterized protein)
- AT3G06750 (hydroxyproline-rich glycoprotein family protein)
- AT3G43960 (Cysteine proteinases superfamily protein)
- AT3G47680 (DNA binding protein)
- AT3G50270 (HXXXD-type acyl-transferase family protein)
- AT3G52480 (uncharacterized protein)
- AT3G55710 (UDP-Glycosyltransferase superfamily protein)
- AT3G60690 (SAUR-like auxin-responsive protein family)
- AT3G63460 (transducin family protein / WD-40 repeat family protein)
- AT4G02540 (Cysteine/Histidine-rich C1 domain family protein)
- AT4G13210 (Pectin lyase-like superfamily protein)
- AT4G21870 (HSP20-like chaperones superfamily protein)
- AT4G24050 (NAD(P)-binding Rossmann-fold superfamily protein)
- AT4G25170 (Uncharacterized conserved protein (UCP012943))
- AT4G27240 (zinc finger (C2H2 type) family protein)
- AT5G02890 (HXXXD-type acyl-transferase family protein)
- AT5G04020 (calmodulin binding protein)
- AT5G13400 (Major facilitator superfamily protein)
- AT5G14550 (Core-2/I-branching beta-1,6-N-acetylglucosaminyltransferase family protein)
- AT5G44680 (DNA glycosylase superfamily protein)
- AT5G60400 (uncharacterized protein)
- AT5G61590 (Integrase-type DNA-binding superfamily protein)
- AT5G62360 (Plant invertase/pectin methylesterase inhibitor superfamily protein)
- BLH2 (BEL1-like homeodomain 2)
- CER2 (HXXXD-type acyl-transferase family protein)
- DFL2 (Auxin-responsive GH3 family protein)
- DIN10 (Raffinose synthase family protein)
- DRT100 (Leucine-rich repeat (LRR) family protein)
- EXPA1 (expansin A1)
- FER1 (ferretin 1)
- GPAT6 (glycerol-3-phosphate acyltransferase 6)
- HB21 (homeobox protein 21)
- HIPP20 (Heavy metal transport/detoxification superfamily protein)
- HP6 (histidine phosphotransfer protein 6)
- IDD2 (indeterminate(ID)-domain 2)
- LBD39 (LOB domain-containing protein 39)
- LOX2 (lipoxygenase 2)
- LUP2 (lupeol synthase 2)
- MYB16 (myb domain protein 16)
- MYBL2 (MYB-like 2)
- PATL2 (PATELLIN 2)
- PCAP1 (plasma-membrane associated cation-binding protein 1)
- PERK4 (roline-rich extensin-like receptor kinase 4)
- PHOT1 (phototropin 1)
- PHT4;2 (phosphate transporter 4;2)
- PHYA (phytochrome A)
- PKS2 (phytochrome kinase substrate 2)
- RD20 (Caleosin-related family protein)
- RGS1 (REGULATOR OF G-PROTEIN SIGNALING 1)
- RPL3B (R-protein L3 B)
- RRTF1 (redox responsive transcription factor 1)
- SDD1 (Subtilase family protein)
- SHN1 (Integrase-type DNA-binding superfamily protein)
- SPA4 (SPA1-related 4)
- SPL4 (squamosa promoter binding protein-like 4)
- UGT71C3 (UDP-glucosyl transferase 71C3)
- UGT76C2 (UDP-glucosyl transferase 76C2)
- WRKY23 (WRKY DNA-binding protein 23)

Gene set: YANT_2-6_BOUND-FDR_DN
Down in 2-6, bound (by fdr) (Table S3 PubmedID:20675573)
Collection: Literature
